Reactions and enzymes of one metabolic pathway
1. ATP + L-methionine + H2O = phosphate + diphosphate + S-adenosyl-L-methionine
   enzyme: methionine adenosyltransferase (EC 2.5.1.6) [Homo sapiens MAT1A, MAT2A; Mus musculus Mat1a, Mat2a; Saccharomyces cerevisiae S288C SAM1, SAM2; Escherichia coli K-12 metK; Arabidopsis thaliana SAM1, SAM2, METK3, METK4; Bacillus subtilis subsp. subtilis str. 168 metK]
   note: possibly intermediate (triphosphate, see [CPD:C00536]); natural substrates
   ids: KEGG R00177; MetaCyc S-ADENMETSYN-RXN; SABIO-RK 96; BRENDA BR47590
2. nicotianamine + 2-oxoglutarate = 3''-deamino-3''-oxonicotianamine + L-glutamate
   enzyme: nicotianamine aminotransferase (EC 2.6.1.80)
   note: natural substrates
   ids: KEGG R07277; MetaCyc 2.6.1.80-RXN; BRENDA BR48543
3. 2'-deoxymugineic acid + NADP+ = 3''-deamino-3''-oxonicotianamine + NADPH + H+
   enzyme: 3''-deamino-3''-oxonicotianamine reductase (EC 1.1.1.285)
   note: natural substrates
   ids: KEGG R07142; MetaCyc 1.1.1.285-RXN; BRENDA BR48608
4. 2'-deoxymugineic acid + NAD+ = 3''-deamino-3''-oxonicotianamine + NADH + H+
   enzyme: 3''-deamino-3''-oxonicotianamine reductase (EC 1.1.1.285)
   note: natural substrates
   ids: KEGG R07141; MetaCyc 1.1.1.285-RXN_WOP; BRENDA BR48608_WOP
5. 3 S-adenosyl-L-methionine = 3 S-methyl-5'-thioadenosine + nicotianamine
   enzyme: nicotianamine synthase (EC 2.5.1.43) [Arabidopsis thaliana NAS1, NAS2, NAS3, NAS4]
   note: multi-step reaction; natural substrates, multi-step reaction
   ids: KEGG R00075; MetaCyc 2.5.1.43-RXN; BRENDA BR47667
Gene names in square brackets are Swiss-Prot proteins with that EC number.

Pathway: 2'-deoxymugineic acid phytosiderophore biosynthesis (MetaCyc pathway; reactions matched in BKMS-react)